Reaction: RH + hypochlorous acid = Chlorides + H2O
Not balanced or not checked.
Compounds:
- RH (MNXM681118; seedM:cpd28035), *, charge 0, SMILES [*]
- hypochlorous acid (MNXM733724; chebi:24757), HClO, charge 0, SMILES [H]OCl
- Chlorides (MNXM727300; seedM:cpd26714), Cl*, charge 0, SMILES [*]Cl
- H2O (WATER; mnx:WATER), H2O, charge 0, SMILES [H]O[H]

The same reaction in each source database:
- ModelSEED: Hypochlorous acid + RH = H2O + Chlorides

Names: chloride peroxygenase; RXN-11817.c
EC numbers: 1.11.2.-
Source identifiers: ModelSEED rxn22166
MetaNetX MNXR176179
